EC 3.1.99.B1: flap endonuclease-1 (BRENDA) (part 1 of 2)
Reaction: endonucleases that remove 5' DNA sequences from a DNA structure called a DNA flap. The DNA flap structure occurs in double-stranded DNA containing a single-stranded break where the 5' portion of the downstream strand is too long and overlaps the 3' end of the upstream strand. Flap endonucleases cleave the downstream strand of the overlap flap structure precisely after the first base-paired nucleotide, creating a ligatable nick.
Class: Hydrolases > Acting on ester bonds > 3.1.99.B1 flap endonuclease-1
Synonyms: AfFEN, Dna2, FEN, FEN-1, FEN1, FEN1 endonuclease, flap endonuclease, flap endonuclease 1, More, T5 flap endonuclease, T5FEN

Protein in Pyrococcus horikoshii: fen (O50123) [Matsui 1999, Matsui 2002, Matsui 2004a, Matsui 2014, Matsui 2004b]
Substrates and products in Pyrococcus horikoshii: the enzyme cleaves replication fork-like substrates and 5' double-strand flap structures using both flap endonuclease and 5'->3'-exonuclease activities [Matsui 1999]; the aromatic residues Tyr33 and Phe79, and the aromatic cluster Phe278-Phe279 mainly contribute to the recognition of the substrates without the 3' projection of the upstream strand (the nick, 5'-recess-end, single-flap, and pseudo-Y substrates) for the both exo- and endo-activities, but play minor roles in recognizing the substrates with the 3' projection (the double flap substrate and the nick substrate with the 3' projection); products: (not stated) [Matsui 2004a]; FEN-1 has both 5'-flap endonuclease and 5'-3' exonuclease activities, FEN-1 activity is elevated by the presence of a 1 nucleotide expansion at the 3' end in the upstream primer of substrates called: structures with a 1 nt 3'-flap, which appear to be the most preferable substrates for FEN-1. Serial intermediates with a 1 nt 3'-flap and 5' variable-length flaps are formed by cooperative functioning of Pyrococcus horikoshii FEN-1 with either B or D DNA polymerases [Matsui 2014]; DNA + H2O -> ? (the aromatic residues Tyr33 and Phe79, and the aromatic cluster Phe278-Phe279 mainly contribute to the recognition of the substrates without the 3' projection of the upstream strand (the nick, 5'-recess-end, single-flap, and pseudo-Y substrates) for the both exo- and endo-activities, but play minor roles in recognizing the substrates with the 3' projection (the double flap substrate and the nick substrate with the 3' projection)) [Matsui 2004b]; the enzyme possesses 5'-flap endonuclease and 5'->3' exonuclease activity [Matsui 2004b]
Metals and ions in Pyrococcus horikoshii: KCl (60 mM, the activity increases 1.3-fold, 100 mM KCl result in significant inhibition of activity) [Matsui 1999]; Mg2+ (addition of 1 mM MgCl2 increases the activity 1.4-fold. 10 mM MgCl2 results in greater than 90% inhibition) [Matsui 1999]; Mn2+ (addition of 0.1 mM MgCl2 increases the activity 1.5-fold. 10 mM MnCl2 results in greater than 90% inhibition) [Matsui 1999]
Inhibitors (-) in Pyrococcus horikoshii: Ca2+ (10 mM CaCl2 results in greater than 90% inhibition) [Matsui 1999]; EDTA (5 mM, complete inhibition) [Matsui 1999]; KCl (60 mM, the activity increases 1.3-fold, 100 mM KCl result in significant inhibition of activity) [Matsui 1999]; Mg2+ (addition of 1 mM MgCl2 increases the activity 1.4-fold. 10 mM MgCl2 results in greater than 90% inhibition) [Matsui 1999]; Mn2+ (addition of 0.1 mM MgCl2 increases the activity 1.5-fold. 10 mM MnCl2 results in greater than 90% inhibition) [Matsui 1999]
Function in Pyrococcus horikoshii: metabolism (plays important roles with DNA polymerases in DNA replication, repair and recombination) [Matsui 2014]; malfunction (the enzyme has important roles in DNA replication, repair, and recombination) [Matsui 2004b]
Variants in Pyrococcus horikoshii: K193A KM-value is 4fold of the wild-type value, kcat is almost the same as for wild-type enzyme [Matsui 2002]; K193A/R194A/K195A kcat/Km-value is decreased 76fold, compared with the value of wild-type enzyme [Matsui 2002]; K193A/R194A/K195A the Km value of the mutant enzyme increases markedly and the kcat value decreases moderately [Matsui 2002]; K193E/R194E/K195E the negatively charged triple mutant shows similar but more magnified effects on both parameters compared with the alanine triple mutant K193A/R194A/K195A [Matsui 2002]; K195A KM-value is 8fold of the wild-type value, kcat is almost the same as for wild-type enzyme [Matsui 2002]; K199A km and kcat values of the mutant enzyme differ little from the wild-type values [Matsui 2002]; K243A Km and kcat/Km values of the mutant enzyme do not change markedly compared with the wild-type values [Matsui 2002]; K243E Km and kcat/Km values of the mutant enzyme do not change markedly compared with the wild-type values [Matsui 2002]; K248A Km and kcat/Km values of the mutant enzyme do not change markedly compared with the wild-type values [Matsui 2002]; K249A Km and kcat/Km values of the mutant enzyme do not change markedly compared with the wild-type values [Matsui 2002]; K263A Km and kcat/Km values of the mutant enzyme do not change markedly compared with the wild-type values [Matsui 2002]; K263E Km and kcat/Km values of the mutant enzyme do not change markedly compared with the wild-type values [Matsui 2002]; K51E/R53E the double mutant retains 30% of the wild-type kcat/Km value [Matsui 2002]; K87A the kcat value of the mutant decreased 400fold, whereas the Km value is almost the same as that of wild-type enzyme [Matsui 2002]; K87A/R88A/K89A the Km-value is 5fold higher, the kcat is 184fold lower than that of the wild-type enzyme [Matsui 2002]; K93A/R94A/R95A Km-value and kcat-value is increased 17fold and decreased 96fold, respectively, compared with the wild-type values [Matsui 2002]; L47F Km-value is similat to the value of the wild-type [Matsui 2002]; L47G Km value of the mutant is increased 20fold [Matsui 2002]; R118A/K119A kcat-value is decreased 111fold, compared with the wild-type value [Matsui 2002]; R118A/K119A kcat/Km-value is decreased 1851fold, compared with the value of wild-type enzyme [Matsui 2002]; R118A/K119A KM-value is magnified by 17fold [Matsui 2002]; R194A KM-value is 5fold of the wild-type value, kcat is almost the same as for wild-type enzyme [Matsui 2002]
Variants in Pyrococcus horikoshii: R40E/R42E the Km of the mutynt is increased 105fold compared with wild-type. The kcat and kcat/Km values areo decreased 4- and 680fold, respectively [Matsui 2002]; R40G Km of the mutant increases 7fold, compared with that of the wild-type enzyme [Matsui 2002]; R40G/R42G kcat/Km-value is decreased 222fold, compared with the value of wild-type enzyme [Matsui 2002]; R40G/R42G KM-value is magnified by 6fold [Matsui 2002]; R40G/R42G Km-value of the mutant enzyme is elevated 26fold compared with that of the wild type [Matsui 2002]; R40Q Km value of the single mutant enzyme increases 10fold [Matsui 2002]; R42E Km and kcat/Km values of the mutant are 19fold higher and 25fold lower than the values of wild-type enzyme, respectively [Matsui 2002]; R42G Km of the mutant increases 7fold, compared with that of the wild-type enzyme [Matsui 2002]; R42Q KM-value is almost the same as the value for wild-type enzyme [Matsui 2002]; R88A Km and kcat values of the mutant enzyme do not change markedly, compared with the wild-type values [Matsui 2002]; R89A Km and kcat values of the mutant enzyme do not change markedly, compared with the wild-type values [Matsui 2002]; R94A kcat-value is decreased 200fold compared with the wild-type value [Matsui 2002]; R94A mutant enzyme shows a 12fold increase in the Km value and a 15fold decrease in the kcat-value compared with the wild-type values [Matsui 2002]; Y237A Km and kcat/Km values of the mutant enzyme do not change markedly compared with the wild-type values [Matsui 2002]; F278A/F279A the kcat values of the mutant enzyme are decreased about 10–20% with the 5'-recess-end substrate and the nick substrate [Matsui 2004a]; F278H/F279H kcat value decreases 83fold for the 5'-recess-end substrate and 150fold for the nick substrate compared with the wild-type values. 454fold decrease in kcat/Km for the 5'-recess-end substrate, 80fold decrease in kcat/Km for the nick substrate. The Km-value for the endo activity with the double flap substrate is increased 4fold, the kcat/Km-value is decreased 14fold, compared with the wild-type value [Matsui 2004a]; F278H/F279H the Km value for the 5'-recess-end substrate is elevated 5 times compared with the wild-type value whereas for the nick substrate the Km value of F278H/F279H is 60% the wild-type value [Matsui 2004a]; F278L/F279L Km-values are lower than the wild-type values [Matsui 2004a]; F278L/F279L the kcat values of the mutant enzyme are decreased about 10–20% with the 5'-recess-end substrate and the nick substrate [Matsui 2004a]
Variants in Pyrococcus horikoshii: F278W/F279W Km-values are lower than the wild-type values [Matsui 2004a]; F278W/F279W the kcat values of the mutant enzyme are decreased about 10–20% with the 5'-recess-end substrate and the nick substrate [Matsui 2004a]; F278Y/F279Y Km-values are lower than the wild-type values [Matsui 2004a]; F278Y/F279Y the kcat value of F278Y/F279Y is restored to around 70% of that of wil-type enzyme with the 5'-recess-end substrate and the nick substrate [Matsui 2004a]; F35A kcat and Km of F35A and F35L show no significant decrease compared with the wild-type values [Matsui 2004a]; F35L kcat and Km of F35A and F35L show no significant decrease compared with the wild-type values [Matsui 2004a]; F35Y the Km values of the mutant enzyme are about 4- and 3fold higher than the values of wild-type enzyme with the nick and 5'-recess-end substrates, respectively [Matsui 2004a]; F79A for the 5'-recess-end substrate, the kcat value of the mutant enzyme decreases 71fold compared with that of wild-type.For the nick substrate, the kcat value decreases 25fold compared with that of wild-type. 58fold decrease in kcat/Km for the 5'-recess-end substrate, 75fold decrease in kcat/Km for the nick substrate. The Km-value for the endo activity with the double flap substrate is increased 7fold, the kcat/Km-value is decreased 6fold, compared with the wild-type value.For the single flap and pseudo-Y substrates, the kcat of F79A decreases 31- and 37fold, respectively, compared with that of wild-type [Matsui 2004a]; F79H te kcat value of the mutant for the 5'-recess-end substrate is decreased to about 50% of the wild-type value, and the kcat value of F79H for the nick substrate is seven times lower than that of wild-type enzyme. The Km value of F79H for the 5'-recess-end substrate is 13fold higher than that of wild-type, whereas the Km value of F79H for the nick substrate is about 2 times higher than that of wild-type [Matsui 2004a]; F79L for the 5'-recess-end substrate, the kcat value of the mutant enzyme is restored to 20% of the wild-type value.For the nick substrate, the kcat value of the mutant enzyme is restored to 20% of that of the wild-type enzyme. The kcat-values for of the single flap and pseudo-Y substrates decrease to 17 and 7% of the wild-type values, respectively. The Km for the single flap and pseudo-Y substrates is varied moderately, but not significantly, compared with that of wild-type enzyme [Matsui 2004a]; F79W the kcat values of the mutant enzyme for the 5'-recess-end substrate and the nick substrate are restored to almost the same level as the wild-type values [Matsui 2004a]
Variants in Pyrococcus horikoshii: F79Y the kcat values of the mutant enzyme for the 5'-recess-end substrate and the nick substrate are restored to almost the same level as the wild-type values. The kcat-value for the single flap and pseudo-Y substrates are restored to almost the same level as the wild-type substrates [Matsui 2004a]; Y33A kcat decreases 333fold, compared with that of the wild-type enzyme, for exo-activity against the 5'-recess-end substrate. For the exo-activity against the nick substrate, the kcat values decreases 53fold.The kcat of Y33A for the single flap substrate decreases 30fold. The kcat of Y33A for the pseudo-Y substrate decreases 485fold [Matsui 2004a]; Y33F kcat for exo-activity against the 5'-recess-end substrate is 20-30% of the wild-type value. The kcat values of Y33F for the single flap and pseudo-Y substrates are restored to 38 and 20% of the value of wild-type, respectively [Matsui 2004a]; Y33H kcat for exo-activity against the 5'-recess-end substrate is 20-30% of the wild-type value [Matsui 2004a]; Y33L kcat decreases 1180fold, compared with that of the wild-type enzyme, for exo-activity against the 5'-recess-end substrate. For the exo-activity against the nick substrate, the kcat values decreases 134fold. 2353fold decrease in kcat/Km for the 5'-recess-end substrate, 270fold decrease in kcat/Km for the nick substrate. The Km-value for the endo activity with the double flap substrate is increased 4fold, the kcat/Km-value is decreased 5fold, compared with the wild-type value. The kcat of Y33A for the single flap substrate decreases 433fold. The kcat of Y33A for the pseudo-Y substrate decreases 3233fold [Matsui 2004a]; Y33W kcat for exo-activity against the 5'-recess-end substrate is 20-30% of the wild-type value [Matsui 2004a]; F278A (the substitution of the aromatic residues with alanine leads to a large reduction in kcat value, although the mutants retains Km-value similar to that of the wild-type enzyme) [Matsui 2004b]; F278A/F279A (the kcat value of the mutant enzyme with the 5'-recess-end substrate and the the nick substrate is 10-20% of that of wild-type enzyme) [Matsui 2004b]; F278H/F279H (the Km value for the 5'-recess-end substrate is elevated 5times compared with that of wild-type enzyme, for the nick substrate the Km value is 60% that of wild-type enzyme) [Matsui 2004b]; F278L/F279L (the kcat value of the mutant enzyme with the 5'-recess-end substrate and the the nick substrate is 10-20% of that of wild-type enzyme) [Matsui 2004b]
Variants in Pyrococcus horikoshii: F278L/F279L (the Km value for the 5'-recess-end substrate and the the nick substrate is lower than that of the wild-type enzyme) [Matsui 2004b]; F278W/F279W (the kcat value of the mutant enzyme with the 5'-recess-end substrate and the the nick substrate is 10-20% of that of wild-type enzyme) [Matsui 2004b]; F278W/F279W (the Km value for the 5'-recess-end substrate and the the nick substrate is lower than that of the wild-type enzyme) [Matsui 2004b]; F278Y/F279Y (the kcat value of the mutant enzyme with the 5'-recess-end substrate and the the nick substrate is around 70% of that of wild-type enzyme) [Matsui 2004b]; F278Y/F279Y (the Km value for the 5'-recess-end substrate and the the nick substrate is lower than that of the wild-type enzyme) [Matsui 2004b]; F279A (the substitution of the aromatic residues with alanine leads to a large reduction in kcat value, although the mutants retains Km-value similar to that of the wild-type enzyme) [Matsui 2004b]; F35A (the kcat and Km show no significant decrease compared with that of wild-type. For the nick substrate, the kcat value decreases 25fold compared with that of wild-type enzyme) [Matsui 2004b]; F35L (the kcat and Km show no significant decrease compared with that of wild-type) [Matsui 2004b]; F35Y (mutation causes an 17fold decrease and an 24fold decrease in kcat with the nick and 5'-recess-end substrates, respectively) [Matsui 2004b]; F79A (for the 5'-recess-end substrate, the kcat value decreases 71fold compared with that of wild-type enzyme. For the nick substrate, the kcat-value decreases 25fold compared with that of wild-type enzyme) [Matsui 2004b]; F79H (the kcat value of the mutant enzyme for the nick substrate is seven times lower than that of the wild-type enzyme. The Km value of the mutant enzyme for the 5'-recess-end substrate is 13fold higher than that of wild-type enzyme. The Km value of the mutant enzyme for the nick substrate is about 2 times higher than that of the wild-type enzyme) [Matsui 2004b]; F79L (for the 5'-recess-end substrate and for the the nick substrate, the kcat value is 20% of the wild-type value value) [Matsui 2004b]; F79W (the kcat value for the 5'-recess-end substrate and for the the nick substrate are almost the same as the wild-type values) [Matsui 2004b]; F79Y (the kcat value for the 5'-recess-end substrate and for the the nick substrate are almost the same as the wild-type values) [Matsui 2004b]; the aromatic residues Tyr33 and Phe79, and the aromatic cluster Phe278-Phe279 mainly contribute to the recognition of the substrates without the 3' projection of the upstream strand (the nick, 5'-recess-end, single-flap, and pseudo-Y substrates) for the both exo- and endo-activities, but play minor roles in recognizing the substrates with the 3' projection (the double flap substrate and the nick substrate with the 3' projection). The replacement of Tyr33, Phe79, and Phe278-Phe279, with non-charged aromatic residues, but not with aliphatic hydrophobic residues, recovers the kcat values almost fully for the substrates without the 3' projection of the upstream strand, suggesting that the aromatic groups of Tyr33, Phe79, and Phe278-Phe279 might be involved in the catalytic reaction, probably via multiple stacking interactions with nucleotide bases [Matsui 2004b]
Variants in Pyrococcus horikoshii: Y33A (the substitution of the aromatic residues with alanine leads to a large reduction in kcat value (333fold decrease in exo-activity against the 5'-recess-end substrate), although the mutants retains Km-value similar to that of the wild-type enzyme. The exo-activity against the nick substrate, the kcat values decreases 53fold compared with that of wild-type enzyme) [Matsui 2004b]; Y33F (the kcat value for exo-activity against the 5'-recess-end substrate is about 25% compared to tht kcat value of wild-type enzyme, the Km value changes slightly compared with that of wild-type enzyme) [Matsui 2004b]; Y33H (the kcat value for exo-activity against the 5'-recess-end substrate is about 25% compared to tht kcat value of wild-type enzyme, the Km value changes slightly compared with that of wild-type enzyme) [Matsui 2004b]; Y33L (the muation leads to a large reduction in kcat value (1180fold decrease in exo-activity against the 5'-recess-end substrate) compared to tht kcat value of wild-type enzyme. The exo-activity against the nick substrate, the kcat values decreases 1343fold compared with that of wild-type enzyme) [Matsui 2004b]; Y33W (the kcat value for exo-activity against the 5'-recess-end substrate is about 25% compared to tht kcat value of wild-type enzyme, the Km value changes slightly compared with that of wild-type enzyme) [Matsui 2004b]
Subunits in Pyrococcus horikoshii: monomer (1 * 41000, SDS-PAGE) [Matsui 1999]
Molecular weight in Pyrococcus horikoshii: 41000 Da (gel filtration) [Matsui 1999]
pH optimum in Pyrococcus horikoshii: 6-7 [Matsui 1999]; 7.5 (assay at) [Matsui 2014]; 7.4 (assay at) [Matsui 2004b]
pH range in Pyrococcus horikoshii: 6-7 (the activity of phFEN decreases immediately at pH values below 6.0 and over 7.0. The activity can not be detected at pH 5.0 and decreased to 24% at pH 9.4) [Matsui 1999]
Temperature optimum in Pyrococcus horikoshii: the optimal temperature could not be determined since the activity peak could not be detected [Matsui 1999]; 37 assay at [Matsui 2004a]; 60 °C (assay at) [Matsui 2014, Matsui 2004b]
pI in Pyrococcus horikoshii: the pI value of the phFEN is greater than 9.3 [Matsui 1999]
Thermal stability in Pyrococcus horikoshii: thermostability is dependent on the concentration of NaCl. Addition of 1 M NaCl increases the thermostability [Matsui 1999]; 95 °C (at a final concentration of 0.3 mg/ml, the half-life is 2 h in the presence of 1 M NaCl and 20 min in 50 mM NaCl) [Matsui 1999]; 102 °C (Tm-value is 102°C in 0.0085 and 0.0014 mM protein with 1 M NaCl concentrations. Values of Tm are not dependent on the protein concentration) [Matsui 1999]
Storage in Pyrococcus horikoshii: 4°C or 20°C, stable for over 3 months without loss of activity [Matsui 1999]
Crystal structure in Pyrococcus horikoshii: hanging-drop vapor diffusion, the crystal structure of flap endonuclease-1 from Pyrococcus horikoshii (phFEN-1) is determined to a resolution of 3.1 A Pyrococcus horikoshii [Matsui 2002]
Cloning in Pyrococcus horikoshii: overexpressed in Escherichia coli [Matsui 1999]; expression in Escherichia coli [Matsui 2004a]; expression of the mutant proteins in Escherichia coli BL21(DE3) [Matsui 2004b]
Names used in Pyrococcus horikoshii: FEN-1 [Matsui 2004a, Matsui 2014, Matsui 2004b]; flap endonuclease-1 [Matsui 2014]
KM (mM) in Pyrococcus horikoshii: comparison of the Km, kcat, and kcat/Km values between WT and the mutants [Matsui 2002]
kcat (1/s) in Pyrococcus horikoshii: comparison of the Km, kcat, and kcat/Km values between WT and the mutants [Matsui 2002]
kcat/KM (1/mM/s) in Pyrococcus horikoshii: comparison of the Km, kcat, and kcat/Km values between WT and the mutants [Matsui 2002]
pH Optimum in Pyrococcus horikoshii: 7.4 assay at [Matsui 2004a]

Protein in Homo sapiens: studied in [Vallur 2010, Tsutakawa 2011, Gloor 2010, Jagannathan 2011, Fortini 2011]; FEN1 (P39748) [Sgrignani 2015]
Reaction and mechanism in Homo sapiens: endonucleases that remove 5' DNA sequences from a DNA structure called a DNA flap. The DNA flap structure occurs in double-stranded DNA containing a single-stranded break where the 5' portion of the downstream strand is too long and overlaps the 3' end of the upstream strand. Flap endonucleases cleave the downstream strand of the overlap flap structure precisely after the first base-paired nucleotide, creating a ligatable nick (in a most likely reaction pathway (very similar to that recently proposed for ribonuclease H, EC 3.1.13.2) the rate-determining step is the SN2-like nucleophilic attack of a water to the scissile phosphate, which occurs concomitantly with its activation by the pro-Rp oxygen of the nucleobase flanking the scissile phosphate. Preactivation of the nucleophilic water. Scheme of different possible reaction mechanisms, overview) [Sgrignani 2015]
Natural substrates and products in Homo sapiens: Human FEN1 can cleave 5'-flaps bearing structures formed by CTG or CGG repeats, although less efficiently than unstructured flaps. hFEN1 is not affected by the stem-loops formed by CTG repeats interrupting duplex regions adjacent to 5'-flaps, but the enzyme is inhibited by G4 structures formed by CGG repeats in analogous positions. hFEN1 binding causes hypersensitivity near the flap/duplex junction. FEN1 can eliminate structures formed by trinucleotide repeats in the course of replication, relying on endonucleolytic activities [Vallur 2010]; FEN1 contacts the DNA primarily with helix and loop elements. Most interactions are to template strand and terminal flap nts. FEN1 with metal ions has a 1828 A2 interface with product DNA, substrate and product binding structures, detailed overview [Tsutakawa 2011]; substrate recognition and binding, orientation of the flaps into nucleosomes is important for the cleavage, patterns, detailed overview. However, flaps within nucleosomes containing the high-affinity 601 DNA sequence are completely resistant to FEN1 cleavage regardless of orientation. Flaps within such high-affinity nucleosome binding sequences will require ATP-dependent remodeling activity for completion of base excision repair [Jagannathan 2011]
Substrates and products in Homo sapiens: FEN1 binding to a flap substrate show that the nuclease binds with similar high affinity to the base of a long flap even when the 5'-end is blocked with biotin/streptavidin. However, FEN1 bound to a blocked flap is more sensitive to sequestration by a competing substrate. FEN1 first binds the flap base and then threads the flap through an opening in the protein from the 5'-end to the base for cleavage, substrate interaction mechanism, overview. Short flaps, below two to four nucleotides long, are cleaved without a threading requirement. Direct flap interactions improve FEN1 binding affinity, dissociation rate is slow when FEN1 is bound to a long, unblocked flap [Gloor 2010]; M13mp18 circular ssDNA + H2O -> ? [Fortini 2011]; Phi X174 circular ssDNA + H2O -> ? [Fortini 2011]
Metals and ions in Homo sapiens: Mg2+ (two Sm3+ ions occupy Mg2+ ion sites seen in the FEN1 DNA-free structure) [Tsutakawa 2011]; Sm3+ (in the active site, the 5'-monophosphate of the cleaved product nt (-1) is coordinated by two Sm3+ ions. Sm1 is coordinated by Asp86, Glu160, and two oxygens of the cleaved 5'-monophosphate. Sm2 is coordinated by Glu160, Asp179, Asp181 and one phosphate oxygen. Asp34, Glu158, and Asp233 interact with Sm3+ via waters) [Tsutakawa 2011]; Mg2+ (required) [Gloor 2010, Fortini 2011]; Mn2+ (required) [Fortini 2011]
Inhibitors (-) in Homo sapiens: the enzyme is inhibited by G4 structures formed by CGG repeats in duplex regions adjacent to 5'-flaps. hFEN1 5'-flap cleavage is impaired by CTG or CGG repeats [Vallur 2010]; ATP (inhibits the flap endo/exonuclease activity of Dna2) [Fortini 2011]
Function in Homo sapiens: mixed quantum-classical (QM/MM) metadynamics and umbrella sampling free energy calculations are employed on a reconstructed reactive hFEN/double strand (ds) DNA adduct for an atomistic and energetic rendering of the enzymatic catalysis promoted by the human FEN1, structure-function analysis, overview. The enzymatic phosphate hydrolysis proceeds as an SN2-like nucleophilic attack on the scissile phosphate performed by an hydroxide ion, which is typically formed upon water activation [Sgrignani 2015]; physiological function (Flap endonucleases (FENs) are nucleic acid hydrolyzing enzymes in charge of excising 5'-small DNA and RNA fragments (flaps) protruding from nucleic acid structures during the lagging strand DNA replication or the longpatch base excision repair (LP-BER) processes. Important role of FENs in maintaining nucleic acid fidelity and cell proliferation, high levels of FEN1 are believed to support cancer cell hyperproliferation) [Sgrignani 2015]
Source tissue in Homo sapiens: FEN1 is overexpressed in all proliferative tissues [Sgrignani 2015]
Variants in Homo sapiens: D181A (construction of a FEN1 mutant DELTA 336 truncated after residue 336 that bears an additional point mutation at residue 181. FEN1 DELTA336 removes only the flexible, protruding PCNA binding motif and encompasses the entire catalytic domain, and the active site D181A mutation severely retards incision. The DNA contains competing base pairing purine-pyrimidine pairs at the DNA junction, but the C-A mismatch favors 1 nt 3' flap formation) [Tsutakawa 2011]
pH optimum in Homo sapiens: 8 (assay at) [Gloor 2010]; 7.5 (assay at) [Fortini 2011]
Temperature optimum in Homo sapiens: 37 °C (assay at) [Gloor 2010, Fortini 2011]
Crystal structure in Homo sapiens: purified recombinant His-tagged FEN1 mutant DELTA 336 and FEN1 mutant DELTA 336 D181A, X-ray diffraction structure determination and analysis [Tsutakawa 2011]
Cloning in Homo sapiens: expression of His6-tagged FEN1 mutant DELTA 336 and FEN1 mutant DELTA 336 D181A in Escherichia coli [Tsutakawa 2011]; overexpression of His-tagged FEN1 in Escherichia coli strain BL21 (DE3)/pLysS [Gloor 2010]
Purification in Homo sapiens: recombinant His6-tagged FEN1 mutant DELTA 336 and FEN1 mutant DELTA 336 D181A from Escherichia coli [Tsutakawa 2011]; recombinant His-tagged FEN1 from Escherichia coli strain BL21 (DE3)/pLysS [Gloor 2010]
Names used in Homo sapiens: FEN1 [Vallur 2010, Tsutakawa 2011, Gloor 2010]; flap endonuclease 1 [Vallur 2010, Tsutakawa 2011, Gloor 2010, Fortini 2011]; the enzyme belongs to the FEN1 superfamily [Tsutakawa 2011]; FEN1 endonuclease [Jagannathan 2011]; Dna2 [Fortini 2011]; flap endonuclease [Sgrignani 2015]; hFEN1 [Sgrignani 2015]

References:
[Vallur 2010] Vallur, A.C.; Maizels, N. Complementary roles for exonuclease 1 and Flap endonuclease 1 in maintenance of triplet repeats (2010), J. Biol. Chem., 285, 28514-28519.
[Tsutakawa 2011] Tsutakawa, S.E.; Classen, S.; Chapados, B.R.; Arvai, A.S.; Finger, L.D.; Guenther, G.; Tomlinson, C.G.; Thompson, P.; Sarker, A.H.; Shen, B.; Cooper, P.K.; Grasby, J.A.; Tainer, J.A. Human flap endonuclease structures, DNA double-base flipping, and a unified understanding of the FEN1 superfamily (2011), Cell, 145, 198-211.
[Gloor 2010] Gloor, J.W.; Balakrishnan, L.; Bambara, R.A. Flap endonuclease 1 mechanism analysis indicates flap base binding prior to threading (2010), J. Biol. Chem., 285, 34922-34931.
[Jagannathan 2011] Jagannathan, I.; Pepenella, S.; Hayes, J.J. Activity of FEN1 endonuclease on nucleosome substrates is dependent upon DNA sequence but not flap orientation (2011), J. Biol. Chem., 286, 17521-17529.
[Fortini 2011] Fortini, B.K.; Pokharel, S.; Polaczek, P.; Balakrishnan, L.; Bambara, R.A.; Campbell, J.L. Characterization of the endonuclease and ATP-dependent flap endo/exonuclease of Dna2 (2011), J. Biol. Chem., 286, 23763-23770.
[Matsui 1999] Matsui, E.; Kawasaki, S.; Ishida, H.; Ishikawa, K.; Kosugi, Y.; Kikuchi, H.; Kawarabayashi, Y.; Matsui, I. Thermostable flap endonuclease from the archaeon, Pyrococcus horikoshii, cleaves the replication fork-like structure endo/exonucleolytically (1999), J. Biol. Chem., 274, 18297-18309.
[Matsui 2002] Matsui, E.; Musti, K.V.; Abe, J.; Yamasaki, K.; Matsui, I.; Harata, K. Molecular structure and novel DNA binding sites located in loops of flap endonuclease-1 from Pyrococcus horikoshii (2002), J. Biol. Chem., 277, 37840-37847.
[Matsui 2004a] Matsui, E.; Abe, J.; Yokoyama, H.; Matsui, I. Aromatic residues located close to the active center are essential for the catalytic reaction of flap endonuclease-1 from hyperthermophilic archaeon Pyrococcus horikoshii (2004), J. Biol. Chem., 279, 16687-16696.
[Matsui 2014] Matsui, E.; Urushibata, Y.; Abe, J.; Matsui, I. Serial intermediates with a 1 nt 3'-flap and 5' variable-length flaps are formed by cooperative functioning of Pyrococcus horikoshii FEN-1 with either B or D DNA polymerases (2014), Extremophiles, 18, 415-427 .
[Matsui 2004b] Matsui, E.; Abe, J.; Yokoyama, H.; Matsui, I. Aromatic residues located close to the active center are essential for the catalytic reaction of flap endonuclease-1 from hyperthermophilic archaeon Pyrococcus horikoshii (2004), J. Biol. Chem., 279, 16687-16696 .
[Sgrignani 2015] Sgrignani, J.; Magistrato, A. QM/MM MD simulations on the enzymatic pathway of the human flap endonuclease (hFEN1) elucidating common cleavage pathways to RNase H enzymes (2015), ACS Catal., 5, 3864-3875 .